Pathway: N-acetylneuraminate degradation
Organism: Clostridium botulinum (strain Alaska E43 / Type E3)

Class: Amino-sugar metabolism

Sub-pathway: D-fructose 6-phosphate from N-acetylneuraminate
Step 5 of 5: Glucosamine-6-phosphate deaminase, gene nagB (CLH_0681), UniProt B2V163, EC 3.5.99.6
  alpha-D-glucosamine 6-phosphate + H2O = beta-D-fructose 6-phosphate + NH4(+) [RHEA:12172]
  Function: Catalyzes the reversible isomerization-deamination of glucosamine 6-phosphate (GlcN6P) to form fructose 6-phosphate (Fru6P) and ammonium ion.
  Evidence for the pathway: by sequence model
